Xenopus laevis adam13: metallopeptidase
GO-CAM causal activity model. Organism: Xenopus laevis.
Gene products: adam13.L, arid3a.L, cdh11.L, pacsin2.L, pcdh8l.L

Activities:
1. metallopeptidase activity, enabled by adam13.L [PMID 28829038]
   input: arid3a.L [PMID 28829038]; pcdh8l.L [PMID 28829038]
2. activity of adam13.L [PMID 18946084]
   part of: proteolysis [PMID 18946084]
3. activity of adam13.L [PMID 21316592]
   part of: cell migration [PMID 21316592]
4. protein binding, enabled by adam13.L [PMID 21316592, PMID 28829038]
   input: arid3a.L [PMID 21316592, PMID 28829038]
5. protein binding, enabled by adam13.L [PMID 28829038]
   input: pcdh8l.L [PMID 28829038]
6. protein binding, enabled by adam13.L [PMID 18946084]
   input: cdh11.L [PMID 18946084]
7. protein binding, enabled by adam13.L [PMID 11076687]
   input: pacsin2.L [PMID 11076687]
8. cadherin binding, enabled by adam13.L [PMID 18946084]